Organism: Homo sapiens
Source: HGNC, mainclass

Members (7):
1. SMC1A, SMC1B, SMC2, SMC3, SMC4, SMC5, SMC6

Category: Structural maintenance of chromosomes proteins